Relations of Homo sapiens ATP1A1 in Comparative Toxicogenomics Database, through Pathway Commons
This database curates links between chemicals and genes. Its gene-to-gene pairs are inferred by rule, often only because both genes are linked to the same chemical, so the cited papers may not show a direct effect.

ATP1A1 has its expression controlled by FGF10; INS [PMID 22162761]; NOG [PMID 27188386]; PPARA [PMID 19710929].
ATP1A1 has its state changed by LSS [PMID 12479229, 21106941].
ATP1A1 is affected by 17beta-hydroxy-17-methylestra-4,9,11-trien-3-one [PMID 17220478]; 17beta-hydroxy-5alpha-androstan-3-one [PMID 29581250]; 2,2',4,4'-Tetrabromodiphenyl ether [PMID 31675489]; 2,4,6-tribromophenol [PMID 31675489]; 2,4-dibromophenyl 2,4,6-tribromophenyl ether [PMID 31675489]; 2-(2-amino-3-methoxyphenyl)chromen-4-one [PMID 22162761]; 2-methylcholine [PMID 21179406]; 2-palmitoylglycerol [PMID 37199045]; 3,3',5,5'-tetrabromobisphenol A [PMID 31675489]; 4,4'-sulfonyldiphenol [PMID 34186270]; Bisphenol B [PMID 34186270]; CGP 52608 [PMID 28238834]; Glucose [PMID 22162761]; Lithium [PMID 19995221]; U0126 [PMID 12804770]; aflatoxin B1 [PMID 27153756]; atrazine [PMID 22378314, 26476475]; beauvericin [PMID 32407736]; benzo[a]pyrene [PMID 27901495]; bilirubin IXalpha [PMID 20196124]; bisphenol A [PMID 21786754, 30903817, 31601247, 31675489, 32145629, 34186270 and 1 more]; bisphenol F [PMID 34186270]; cadmium dichloride [PMID 12760830]; caffeine [PMID 35688186]; cannabidiol [PMID 30096889].
ATP1A1 is affected by chloropicrin [PMID 26352163]; chloroquine [PMID 26750564]; cisplatin [PMID 27392435]; coumarin [PMID 35688186]; cyclosporin A [PMID 20106945, 24907557, 25562108]; diazinon [PMID 22964155]; dorsomorphin [PMID 27188386]; doxorubicin [PMID 29803840]; enniatin [PMID 32407736]; formaldehyde [PMID 23649840]; fulvestrant [PMID 31601247]; genistein [PMID 26865667]; ivermectin [PMID 32959892]; lead(0) [PMID 28903495]; medroxyprogesterone acetate [PMID 15866426]; ouabain [PMID 11768735, 16716361, 19995221]; ozone [PMID 35430440]; paracetamol [PMID 22230336, 29246445]; perfluorohexanesulfonic acid [PMID 25812627]; perfluorononanoic acid [PMID 25812627]; perfluorooctane-1-sulfonic acid [PMID 19162173, 25812627]; perfluorooctanoic acid [PMID 19162173, 25812627]; phenylmercury acetate [PMID 26272509, 27188386]; picoxystrobin [PMID 33512557]; pirinixic acid [PMID 19710929].
ATP1A1 is affected by progesterone [PMID 18037150, 20726854]; quercetin [PMID 21632981]; ribonucleotide; sodium arsenite [PMID 34032870, 36209798]; sodium dichromate [PMID 12760830]; valproic acid [PMID 23179753, 25979313, 29154799]; zoledronic acid [PMID 24714768].
ATP1A1 is in a complex with NDRG1; RORA.